# xapAB

Organism: Escherichia coli K-12 MG1655
Source: RegulonDB 14.5
Location: 2522729-2524878, reverse strand
Promoter sequences: the transcription start is the capital letter

Genes in order:
1. xapA (b2407): xanthosine phosphorylase
2. xapB (b2406): xanthosine:H+ symporter XapB

Transcription units:
- xapB, from promoter xapBp1 (sigma70), start -266 from xapB, sequence tcgtatccggggccgaatttcgagactgcggcggaaattcgcatgatgcaaattattggtGgggatgttgttggtatgtct; ends at a mapped terminator. Weak evidence, PMID 30536863.
- xapB, from promoter xapBp2 (sigma70), start -318 from xapB, sequence acaaaaagtggcgaaagaagagggtttccctctgacggagggcgtgttcgtctcgtatccGgggccgaatttcgagactgc; ends at a mapped terminator. Weak evidence, PMID 30536863.
- xapB, from promoter xapBp3 (sigma54), start -390 from xapB, sequence taacgatgatcgttttggagagcgcttcttctcactggcaaatgcctacgatgcggaataCcgcgcactgttacaaaaagt; ends at a mapped terminator. Weak evidence, PMID 30536863.
- xapA, xapB, from promoter xapAp2 (sigma38), start -32 from xapA, sequence tattgaatgcgtgagaaaagtgtattggtaagagccgggacaacctcgctataaaaaggcGttagattccaccctacagaa; activated by XapR-xanthosine; ends at a mapped terminator. Strong evidence, PMID 21398637, 7559336, 32379825.
- xapA, xapB, from promoter xapAp (sigma70), start -32 from xapA, sequence tattgaatgcgtgagaaaagtgtattggtaagagccgggacaacctcgctataaaaaggcGttagattccaccctacagaa; activated by XapR-xanthosine; ends at a mapped terminator. Strong evidence, PMID 21398637, 7559336, 32379825.
